PDSS1
Organism: Homo sapiens
Identifier: Q5T2R2
Protein name: All trans-polyprenyl-diphosphate synthase PDSS1

Regulation collected from pathway and interaction resources:
FOXP3 (Forkhead box protein P3) regulates transcription of PDSS1 [HTRIdb; PMID 20554955]

Intercellular roles and location: intracellular, transmembrane